Organism: Homo sapiens
EC: 3.6.4.13
Specific function: ATP-binding RNA helicase involved in translation initiation. Required for efficient initiation on mammalian mRNAs with structured 5'-UTRs by promoting efficient NTPase-dependent 48S complex formation. Specifically binds to the 40S ribosome near the mRNA entrance. Does not possess a processive helicase activity.

## Associated metabolites
Adenosine triphosphate; Water; ADP; Phosphate

## Gene Ontology
Cellular component: mitochondrion
Molecular function: ATP-dependent helicase activity; ATP binding; translation initiation factor activity

Protein: ATP-dependent RNA helicase DHX29 (gene DHX29, UniProt Q7Z478, HMDBP11695, locus 5q11.2); also called DEAH box protein 29, Nucleic acid helicase DDXx